cis-octadec-9-enol (cpd16639) in ModelSEED biochemistry

Formed in:
- NADH + cis-octadec-9-enal <=> NAD + cis-octadec-9-enol (rxn12355)
Consumed in:
- 0.052 Hexadecanol + 0.475 cis-hexadec-7-enol + 0.473 cis-octadec-9-enol <=> generic acyl alcohol for wax esters (rxn12350)